A mathematical model (Homo sapiens)

Compartments: Cell (size 1) NCIT:C48694

Species
- PKN1: initial 0; UniProt Q16512 PKN1
- ZAK: initial 0; UniProt Q75JK0 zakA
- MAP2K3: initial 0; UniProt P46734 MAP2K3
- MAPK14: initial 0; UniProt Q16539 MAPK14
- MAP2K4: initial 0; UniProt P45985 MAP2K4
- TP53: initial 0; UniProt P04637 TP53
- ATM: initial 1; UniProt Q13315 ATM
- MAPK13: initial 1; UniProt O15264 MAPK13
- PRKACA: initial 1; UniProt P17612 PRKACA
- SRC: initial 1; UniProt P12931 SRC
- BAD: initial 1; UniProt Q92934 BAD
- PTEN: initial 1; UniProt P60484 PTEN
- SHC1: initial 1; UniProt P29353 SHC1
- PIK3R1: initial 1; UniProt P27986 PIK3R1
- PARP1: initial 1; UniProt P09874 PARP1
- AURKB: initial 1; UniProt Q96GD4 AURKB
- BRCA1: initial 1; UniProt P38398 BRCA1
- YWHAZ: initial 1; UniProt P63104 YWHAZ
- TGFBR1: initial 1; UniProt P36897 TGFBR1
- CSF1R: initial 1; UniProt P07333 CSF1R

Reactions
1. PKN1_Prod: (nothing) => PKN1
   rate = Cell * Constant_flux__irreversible(k_pkn1)
2. PKN1_Degrad: PKN1 => (nothing)
   rate = Cell * kd_pkn1 * PKN1
3. ZAK_Prod: (nothing) => ZAK
   modifier: PKN1 (raises the rate)
   rate = Cell * Linear_modi(k_zak, PKN1)
4. ZAK_Degrad: ZAK => (nothing)
   rate = Cell * kd_zak * ZAK
5. MAP2K3_Prod: (nothing) => MAP2K3
   modifier: PKN1 (raises the rate)
   rate = Cell * Linear_modi(k_map2k3, PKN1)
6. MAP2K3_Degrad: MAP2K3 => (nothing)
   rate = Cell * kd_map2k3 * MAP2K3
7. MAPK14_Prod: (nothing) => MAPK14
   modifier: MAP2K3 (raises the rate)
   rate = Cell * Linear_modi(k_mapk14, MAP2K3)
8. MAPK14_Degrad: MAPK14 => (nothing)
   rate = Cell * kd_mapk14 * MAPK14
9. MAP2K4_Prod: (nothing) => MAP2K4
   modifier: MAP2K3 (raises the rate)
   rate = Cell * Linear_modi(k_map2k4, MAP2K3)
10. MAP2K4_Degrad: MAP2K4 => (nothing)
   rate = Cell * kd_map2k4 * MAP2K4
11. TP53_Prod: (nothing) => TP53
   modifier: MAPK14 (raises the rate)
   rate = Cell * Linear_modi(k_tp53, MAPK14)
12. TP53_Degrad: TP53 => (nothing)
   rate = Cell * kd_tp53 * TP53
13. ATM_Prod: (nothing) => ATM
   modifier: MAPK14 (raises the rate)
   rate = Cell * Linear_modi(k_atm, MAPK14)
14. ATM_Degrad: ATM => (nothing)
   rate = Cell * kd_atm * ATM
15. MAPK14_Prod2: (nothing) => MAPK14
   modifier: MAP2K4 (raises the rate)
   rate = Cell * Linear_modi(k_mapk14, MAP2K4)
16. MAPK13_Prod: (nothing) => MAPK13
   modifier: MAP2K4 (raises the rate)
   rate = Cell * Linear_modi(k_mapk13, MAP2K4)
17. MAPK13_Degrad: MAPK13 => (nothing)
   rate = Cell * kd_mapk13 * MAPK13
18. PRKACA_Prod: (nothing) => PRKACA
   modifier: MAPK13 (raises the rate)
   rate = Cell * Linear_modi(k_prkaca, MAPK13)
19. PRKACA_Degrad: PRKACA => (nothing)
   rate = Cell * kd_prkaca * PRKACA
20. SRC_Prod: (nothing) => SRC
   modifier: PRKACA (raises the rate)
   rate = Cell * Linear_modi(k_src, PRKACA)
21. SRC_Degrad: SRC => (nothing)
   rate = Cell * kd_src * SRC
22. BAD_Prod: (nothing) => BAD
   rate = Cell * Constant_flux__irreversible(k_bad)
23. BAD_Degrad: BAD => (nothing)
   rate = Cell * kd_bad * BAD
24. TP53_Prod2: (nothing) => TP53
   modifier: SRC (raises the rate)
   rate = Cell * Linear_modi(k_tp53, SRC)
25. TP53_Prod3: (nothing) => TP53
   modifier: BAD (raises the rate)
   rate = Cell * Linear_modi(k_tp53, BAD)
26. PTEN_Prod: (nothing) => PTEN
   modifier: TP53 (raises the rate)
   rate = Cell * Linear_modi(k_pten, TP53)
27. PTEN_Degrad: PTEN => (nothing)
   rate = Cell * kd_pten * PTEN
28. SHC1_Prod: (nothing) => SHC1
   modifier: TGFBR1 (raises the rate)
   rate = Cell * Linear_modi(k_shc1, TGFBR1)
29. SHC1_Degrad: SHC1 => (nothing)
   modifier: PTEN (raises the rate)
   rate = Cell * Mass_action_modifier(kd_shc1, SHC1, PTEN)
30. PIK3R1_Degrad: PIK3R1 => (nothing)
   modifier: PTEN (raises the rate)
   rate = Cell * Mass_action_modifier(kd_pik3r1, PIK3R1, PTEN)
31. PARP1_Prod: (nothing) => PARP1
   rate = Cell * Constant_flux__irreversible(k_parp1)
32. PARP1_Degrad: PARP1 => (nothing)
   rate = Cell * kd_parp1 * PARP1
33. AURKB_Prod: (nothing) => AURKB
   modifier: PARP1 (raises the rate)
   rate = Cell * Linear_modi(k_aurkb, PARP1)
34. AURKB_Degrad: AURKB => (nothing)
   rate = Cell * kd_aurkb * AURKB
35. ATM_Prod2: (nothing) => ATM
   modifier: PARP1 (raises the rate)
   rate = Cell * Linear_modi(k_atm, PARP1)
36. TP53_Prod4: (nothing) => TP53
   modifier: PARP1 (raises the rate)
   rate = Cell * Linear_modi(k_tp53, PARP1)
37. BRCA1_Prod: (nothing) => BRCA1
   modifier: PARP1 (raises the rate)
   rate = Cell * Linear_modi(k_brca1, PARP1)
38. BRCA1_Degrad: BRCA1 => (nothing)
   rate = Cell * kd_brca1 * BRCA1
39. TP53_Prod5: (nothing) => TP53
   modifier: ATM (raises the rate)
   rate = Cell * Linear_modi(k_tp53, ATM)
40. TP53_Prod6: (nothing) => TP53
   modifier: BRCA1 (raises the rate)
   rate = Cell * Linear_modi(k_tp53, BRCA1)
41. BRCA1_Prod2: (nothing) => BRCA1
   modifier: ATM (raises the rate)
   rate = Cell * Linear_modi(k_brca1, ATM)
42. SRC_Prod2: (nothing) => SRC
   modifier: CSF1R (raises the rate)
   rate = Cell * Linear_modi(k_src, CSF1R)
43. YWHAZ_Prod: (nothing) => YWHAZ
   modifier: ZAK (raises the rate)
   rate = Cell * Linear_modi(k_ywhaz, ZAK)
44. YWHAZ_Degrad: YWHAZ => (nothing)
   rate = Cell * kd_ywhaz * YWHAZ
45. MAP2K3_Prod2: (nothing) => MAP2K3
   modifier: ZAK (raises the rate)
   rate = Cell * Linear_modi(k_map2k3, ZAK)
46. MAP2K4_Prod2: (nothing) => MAP2K4
   modifier: ZAK (raises the rate)
   rate = Cell * Linear_modi(k_map2k4, ZAK)
47. TGFBR1_Prod: (nothing) => TGFBR1
   modifier: ZAK (raises the rate)
   rate = Cell * Linear_modi(k_tgfbr1, ZAK)
48. TGFBR1_Degrad: TGFBR1 => (nothing)
   rate = Cell * kd_tgfbr1 * TGFBR1
49. BAD_Degrad2: BAD => (nothing)
   modifier: YWHAZ (raises the rate)
   rate = Cell * Mass_action_modifier_1(kd_bad, BAD, YWHAZ, const)
   with const = 0.0133
50. PIK3R1_Prod: (nothing) => PIK3R1
   modifier: YWHAZ (raises the rate)
   rate = Cell * Linear_modi(k_pik3r1, YWHAZ)
51. CSF1R_Prod: (nothing) => CSF1R
   modifier: PIK3R1 (raises the rate)
   rate = Cell * Linear_modi(k_csf1r, PIK3R1)
52. TGFBR1_Prod2: (nothing) => TGFBR1
   modifier: PIK3R1 (raises the rate)
   rate = Cell * Linear_modi(k_tgfbr1, PIK3R1)
53. MAPK14_Prod3: (nothing) => MAPK14
   modifier: TGFBR1 (raises the rate)
   rate = Cell * Linear_modi(k_mapk14, TGFBR1)
54. MAPK14_Prod4: (nothing) => MAPK14
   modifier: SHC1 (raises the rate)
   rate = Cell * Linear_modi(k_mapk14, SHC1)
55. PIK3R1_Prod2: (nothing) => PIK3R1
   modifier: SHC1 (raises the rate)
   rate = Cell * Linear_modi(k_pik3r1, SHC1)
56. CSF1R_Prod2: (nothing) => CSF1R
   modifier: SHC1 (raises the rate)
   rate = Cell * Linear_modi(k_csf1r, SHC1)
57. CSF1R_Degrad: CSF1R => (nothing)
   rate = Cell * kd_csf1r * CSF1R
58. ATM_Prod3: (nothing) => ATM
   modifier: AURKB (raises the rate)
   rate = Cell * Linear_modi(k_atm, AURKB)
59. PRKACA_Prod2: (nothing) => PRKACA
   modifier: AURKB (raises the rate)
   rate = Cell * Linear_modi(k_prkaca, AURKB)
60. TP53_Degrad2: TP53 => (nothing)
   modifier: AURKB (raises the rate)
   rate = Cell * Mass_action_modifier_1(kd_tp53, TP53, AURKB, const)
   with const = 0.0067

Functions
- Constant_flux__irreversible(v) = v
- Mass_action_modifier_1(k1, substrate, modifier, const) = k1 * substrate * modifier * const
- Mass_action_modifier(k1, substrate, modifier) = k1 * substrate * modifier
- Linear_modi(k, M) = k * M

Parameters
k_pkn1 = 0.5; kd_pkn1 = 0.005; k_zak = 0.1; kd_zak = 0.5; k_map2k3 = 0.2; kd_map2k3 = 0.6; k_mapk14 = 2; kd_mapk14 = 5; k_map2k4 = 0.2; kd_map2k4 = 0.6; k_tp53 = 0.6; k_atm = 0.1
kd_tp53 = 2; kd_atm = 3; k_mapk13 = 2; kd_mapk13 = 1.4; k_prkaca = 2; kd_prkaca = 6; k_src = 0.2; kd_src = 1; k_bad = 5; kd_bad = 0.04; k_pik3r1 = 2; kd_pik3r1 = 10
k_csf1r = 2; kd_csf1r = 30; k_shc1 = 2; kd_shc1 = 0.06; k_pten = 0.2; kd_pten = 0.5; k_parp1 = 0.5; kd_parp1 = 0.005; k_aurkb = 3; kd_aurkb = 4.5; k_brca1 = 2; kd_brca1 = 20
k_ywhaz = 0.9; kd_ywhaz = 0.072; k_tgfbr1 = 0.5; kd_tgfbr1 = 0.45

This is Tang2019 - Pharmacology modelling of AURKB and ZAK interaction in TNBC (BioModels BIOMD0000000940).

Organism: Homo sapiens
Publication: PMID 31312514
Annotated as: GO:0023052, NCIT:C16974

Aurora Kinase B and ZAK interaction model
Equivalent of the stochastic model used in "Network pharmacology model predicts combined Aurora B and ZAK inhibition in MDA-MB-231 breast cancer cells" by Tang et. al. 2018.
The only difference is cell division and partitioning of the components, which are available in the original model for SGNS2.